Text mining of the figure suggests these Homo sapiens genes: TP53, WDTC1

Caption: Hypothetical model for nutrient partitioning through the RP-Mdm2-p53 pathway. (Left panel) During normal periods of growth when glucose levels are adequate, ribosomal proteins (RPs) are sequestered in the nucleolus to promote ribosome biogenesis, and p53 levels are maintained at low levels by Mdm2. Glucose utilization is high and amino acid or fatty acid catabolism may supplement energetic requirements as necessary for anabolic growth and division. (Right panel) Glucose deprivation, through suppression of ribosome biogenesis, may induce a nucleolar stress response (squiggled circle), prompting RP inhibition of Mdm2 to stabilize p53. p53 transactivation may downregulate glycolytic rates and promote mitochondrial metabolism through enhanced oxidation of amino acids and fatty acids. In addition, enhanced reactive oxygen species (ROS) levels may be neutralized by p53-induced antioxidants. The functional outcome of glucose deprivation could be to promote cell survival by using alternative carbon sources while simultaneously attenuating energetically demanding growth and proliferation.
Paper: The Ribosomal Protein-Mdm2-p53 Pathway and Energy Metabolism. Chad Deisenroth, et al. Genes Cancer. 2011 Apr;2(4):392-403. PMC3135641, F2
Pathway figure: Hypothetical model for nutrient partitioning through the RP-Mdm2-p53 pathway
